Kinetic measurements of one enzymatic reaction
Athelia rolfsii: glucan 1,4-alpha-glucosidase (EC 3.2.1.3). Source: Purification and properties of the raw-starch-digesting glucoamylases from Corticium rolfsii (PMID 9802217).
  forward direction; rate law Michaelis-Menten; pH 4.5, 30 °C; Vmax 0.11 g/(s g, Km(Glycogen) 7e-07 M
  forward direction; rate law Michaelis-Menten; pH 4.5, 30 °C; Km(Glycogen) 6e-07 M, Vmax 0.105 g/(s g
  forward direction; rate law Michaelis-Menten; pH 4.5, 30 °C; Vmax 0.1133 g/(s g, Km(Glycogen) 0.00063 M
  forward direction; rate law Michaelis-Menten; pH 4.5, 30 °C; Vmax 0.1167 g/(s g, Km(Glycogen) 0.00062 M
Athelia rolfsii: glucan 1,4-alpha-glucosidase (EC 3.2.1.3), Q12596. Source: Purification and properties of the raw-starch-digesting glucoamylases from Corticium rolfsii (PMID 9802217).
  forward direction; rate law Michaelis-Menten; pH 4.5, 30 °C; Km(Glycogen) 5e-07 M, Vmax 0.105 g/(s g

Reaction: H2O + Glycogen <-> beta-D-Glucose + Glycogen (SABIO-RK)